Atrochrysone carboxylic acid synthase (gene TPCC, UniProt Q4WQZ5, HMDBP12608); also called ACAS, Non-reducing polyketide synthase tpcC, Trypacidin synthesis protein C

Organism: Aspergillus fumigatus Af293
EC: 2.3.1.-
Specific function: Non-reducing polyketide synthase; part of the gene cluster that mediates the biosynthesis of trypacidin, a mycotoxin with antiprotozoal activity and that plays a role in the infection process (PubMed:26278536, PubMed:26242966). The pathway begins with the synthesis of atrochrysone thioester by the polyketide synthase (PKS) tpcC (PubMed:26242966). The atrochrysone carboxyl ACP thioesterase tpcB then breaks the thioester bond and releases the atrochrysone carboxylic acid from tpcC (PubMed:26242966). The decarboxylase tpcK converts atrochrysone carboxylic acid to atrochrysone which is further reduced into emodin anthrone (PubMed:26242966). The next step is performed by the emodin anthrone oxygenase tpcL that catalyzes the oxidation of emodin anthrone to emodin (PubMed:26242966). Emodin O-methyltransferase encoded by tpcA catalyzes methylation of the 8-hydroxy group of emodin to form questin (PubMed:26242966). Ring cleavage of questin by questin oxidase tpcI leads to desmethylsulochrin via several intermediates including questin epoxide (By similarity). Another methylation step catalyzed by tpcM leads to the formation of sulochrin which is further converted to monomethylsulfochrin by tpcH. Finally, the tpcJ catalyzes the conversion of monomethylsulfochrin to trypacidin (PubMed:26242966). Trypacidin is toxic for human pulmonary and bronchial epithelial cells by initiating the intracellular formation of nitric oxide (NO) and hydrogen peroxide (H(2)O(2)), thus triggering host necrotic cell death (PubMed:22319557). The trypacidin pathway is also able to produce endocrocin via a distinct route from the endocrocin Enc pathway (PubMed:26242966).
Domains: Acyl_transf_1 (PF00698), ketoacyl-synt (PF00109), Ketoacyl-synt_C (PF02801), PP-binding (PF00550), PS-DH (PF14765), KAsynt_C_assoc (PF16197), SAT (PF16073)

Associated metabolites
Anthrone

Gene Ontology
Biological process: fatty acid biosynthetic process; secondary metabolite biosynthetic process; secondary metabolic process
Molecular function: 3-oxoacyl-[acyl-carrier-protein] synthase activity; phosphopantetheine binding

References
PMID 16372009, PMID 22319557, PMID 26278536, PMID 26242966